Slco1b2 mouse PMID:18296417
GO-CAM causal activity model. Organism: Mus musculus.

Activities in causal order:
1. activity of Slco1b2 [mutant phenotype: PMID 18296417]
   is causally upstream of or within bilirubin transport [mutant phenotype: PMID 18296417]

2. activity of Slco1b2 [mutant phenotype: PMID 18296417]
   is causally upstream of or within step 3 (gene expression) [mutant phenotype: PMID 18296417]

3. gene expression
   input: Slco1a4 [PMID 18296417]

4. activity of Slco1b2 [mutant phenotype: PMID 18296417]
   is causally upstream of or within step 5 (response to peptide) [mutant phenotype: PMID 18296417]

5. response to peptide
   input: phalloidin [PMID 18296417]

6. activity of Slco1b2 [mutant phenotype: PMID 18296417]
   is causally upstream of or within step 7 (response to toxic substance) [mutant phenotype: PMID 18296417]

7. response to toxic substance
   input: phalloidin [PMID 18296417]; microcystin [PMID 18296417]; alpha-amanitin [PMID 18296417]

8. activity of Slco1b2 [mutant phenotype: PMID 18296417]
   is causally upstream of or within bile acid secretion [mutant phenotype: PMID 18296417]

9. activity of Slco1b2 [mutant phenotype: PMID 18296417]
   is causally upstream of or within step 10 (peptide transport) [mutant phenotype: PMID 18296417]

10. peptide transport
   input: phalloidin [PMID 18296417]
   occurs in: liver [PMID 18296417]

11. activity of Slco1b2 [mutant phenotype: PMID 18296417]
   is causally upstream of or within microcystin transport [mutant phenotype: PMID 18296417]

12. activity of Slco1b2 [mutant phenotype: PMID 18296417]
   is causally upstream of or within step 13 (excretion) [mutant phenotype: PMID 18296417]

13. excretion
   occurs in: liver [PMID 18296417]
   dibromosulfophthalein

Gene products: Slco1a4, Slco1b2